Nafenopin
Bos taurus, Comparative Toxicogenomics Database, MeSH D009255

Interactions in context:
- SOD1 protein affects the susceptibility to Nafenopin (PMID 6333936)
